Target: ERP44
Organism: Homo sapiens
Identifier: Q9BS26
Protein name: Endoplasmic reticulum resident protein 44

Regulation collected from pathway and interaction resources:
ERO1A (ERO1-like protein alpha) activates ERP44 [BioGRID, HINT, HPRD, SIGNOR; PMID 36427672, 11847130, 33961781]
ERO1B (ERO1-like protein beta) activates ERP44 [HPRD, SIGNOR; PMID 11847130]
Signalling regulators without a cited paper, each activates ERP44: PCLAF [Wang]
AR (Androgen receptor) regulates transcription of ERP44 [HTRIdb; PMID 20610535]
FOXP3 (Forkhead box protein P3) regulates transcription of ERP44 [HTRIdb; PMID 20554955]
PPARG (Peroxisome proliferator-activated receptor gamma) activates (majority of sources) or inhibits ERP44 [ExTRI, GEREDB, NTNU.Curated, TRRUST, DoRothEA confidence D; PMID 20484463]
hsa-miR-101* targets the mRNA of ERP44 [ncRDeathDB; PMID 24804790]
hsa-miR-101-3p targets the mRNA of ERP44 [ncRDeathDB; PMID 24804790]

Intercellular roles and location: ecm, extracellular, intracellular